Valine, Leucine, and Isoleucine Metabolism in Escherichia coli ED1a
Subsystem of iECED1_1282, a genome-scale metabolic model of Escherichia coli ED1a. It holds 16 reactions and 15 genes.

reaction | equation | compartment | EC | gene rule | PMID
Dihydroxy-acid dehydratase (2,3-dihydroxy-3-methylbutanoate) | (R)-2,3-Dihydroxy-3-methylbutanoate -> 3-Methyl-2-oxobutanoate + H2O | cytosol | 4.2.1.9 | ilvD | -
2-isopropylmalate synthase | 3-Methyl-2-oxobutanoate + Acetyl-CoA + H2O -> 3-Carboxy-3-hydroxy-4-methylpentanoate + CoA + H+ | cytosol | 2.3.3.13 | leuA | -
2-isopropylmalate hydratase | 2-Isopropylmaleate + H2O <-> 3-Carboxy-3-hydroxy-4-methylpentanoate | cytosol | 4.2.1.33 | leuD and leuC | -
Valine transaminase | 2-Oxoglutarate + L-Valine <-> 3-Methyl-2-oxobutanoate + L-Glutamate | cytosol | 2.6.1.42, 2.6.1.6 | ilvE | -
Valine-pyruvate aminotransferase | 3-Methyl-2-oxobutanoate + L-Alanine <-> Pyruvate + L-Valine | cytosol | 2.6.1.66 | avtA | -
2-aceto-2-hydroxybutanoate synthase | 2-Oxobutanoate + H+ + Pyruvate -> (S)-2-Aceto-2-hydroxybutanoate + CO2 | cytosol | 2.2.1.6 | (ilvN and ilvB) or (ilvI and ilvH) | -
Ketol-acid reductoisomerase (2-Acetolactate) | (S)-2-Aceto-2-hydroxybutanoate + H+ + NADPH <-> (R)-2,3-Dihydroxy-3-methylpentanoate + NADP+ | cytosol | 1.1.1.86 | ilvC | -
Dihydroxy-acid dehydratase (2,3-dihydroxy-3-methylpentanoate) | (R)-2,3-Dihydroxy-3-methylpentanoate -> (S)-3-Methyl-2-oxopentanoate + H2O | cytosol | 4.2.1.9 | ilvD | -
Isoleucine transaminase | 2-Oxoglutarate + L-Isoleucine <-> (S)-3-Methyl-2-oxopentanoate + L-Glutamate | cytosol | 2.6.1.42 | ilvE | -
Leucine transaminase (irreversible) | 4-Methyl-2-oxopentanoate + L-Glutamate -> 2-Oxoglutarate + L-Leucine | cytosol | 2.6.1.42, 2.6.1.6, 2.6.1.67 | ilvE or tyrB | -
Acetolactate synthase | H+ + 2 Pyruvate -> (S)-2-Acetolactate + CO2 | cytosol | 2.2.1.6 | (ilvN and ilvB) or (ilvI and ilvH) | -
Ketol-acid reductoisomerase (2,3-dihydroxy-3-methylbutanoate) | (R)-2,3-Dihydroxy-3-methylbutanoate + NADP+ <-> (S)-2-Acetolactate + H+ + NADPH | cytosol | 1.1.1.86, 1.1.1.383 | ilvC | -
3-isopropylmalate dehydrogenase | 3-Carboxy-2-hydroxy-4-methylpentanoate + NAD+ -> 3-Carboxy-4-methyl-2-oxopentanoate + H+ + NADH | cytosol | 1.1.1.85 | leuB | -
2-Oxo-4-methyl-3-carboxypentanoate decarboxylation | 3-Carboxy-4-methyl-2-oxopentanoate + H+ -> 4-Methyl-2-oxopentanoate + CO2 | cytosol | 1.1.1.85 | none (spontaneous) | -
3-isopropylmalate dehydratase | 3-Carboxy-2-hydroxy-4-methylpentanoate <-> 2-Isopropylmaleate + H2O | cytosol | 4.2.1.33 | leuD and leuC | -
L-threonine deaminase | L-Threonine -> 2-Oxobutanoate + Ammonium | cytosol | 4.3.1.19 | tdcB or ilvA | -

Genes: ilvN, ilvB, ilvI, ilvH, ilvD, ilvE, tyrB, leuB, leuD, leuC, leuA, ilvC, tdcB, ilvA, avtA